Ghrhr (MGI:MGI:95710)
GO-CAM causal activity model. Organism: Mus musculus.

Annotated activities:
- Ghrhr has growth hormone-releasing hormone receptor activity [mutant phenotype: PMID 10537133]
- Ghrhr acts causally upstream of or within cell maturation (occurs in adenohypophysis pars anterior; results in maturation of somatotropin secreting cell) [mutant phenotype: PMID 2980124]
- Ghrhr acts causally upstream of or within positive regulation of growth hormone secretion [mutant phenotype: PMID 3008329, PMID 6303755]
- Ghrhr acts causally upstream of or within cellular response to insulin stimulus (occurs in pituitary gland) [direct assay: PMID 16513828]
- Ghrhr acts causally upstream of or within positive regulation of multicellular organism growth [mutant phenotype: PMID 10689811]
- Ghrhr acts causally upstream of or within determination of adult lifespan [mutant phenotype: PMID 11371619]
- Ghrhr acts causally upstream of or within regulation of protein metabolic process [genetic interaction: PMID 7510770]
- Ghrhr acts causally upstream of or within positive regulation of hormone secretion [mutant phenotype: PMID 7679139]
- Ghrhr acts causally upstream of or within hormone metabolic process (occurs in pituitary gland; input Gh) [mutant phenotype: PMID 1270792]
- Ghrhr acts causally upstream of or within mammary gland development (results in development of mammary gland) [mutant phenotype: PMID 15059953]
- Ghrhr acts causally upstream of or within hormone metabolic process (occurs in pituitary gland; input Prl) [mutant phenotype: PMID 1270792]
- Ghrhr acts causally upstream of or within adenohypophysis development (results in development of adenohypophysis pars anterior) [mutant phenotype: PMID 1504465]
- Ghrhr acts causally upstream of or within lactation [mutant phenotype: PMID 1270792]
- Ghrhr acts causally upstream of or within regulation of intracellular steroid hormone receptor signaling pathway [mutant phenotype: PMID 10459853]
- Ghrhr acts causally upstream of or within regulation of insulin-like growth factor receptor signaling pathway [mutant phenotype: PMID 7390396]
- Ghrhr acts causally upstream of or within adenylate cyclase-activating G protein-coupled receptor signaling pathway (occurs in adenohypophysis pars anterior; occurs in somatotropin secreting cell) [mutant phenotype: PMID 3008329]
- Ghrhr acts causally upstream of or within positive regulation of growth hormone secretion (occurs in pituitary gland) [mutant phenotype: PMID 978118]
- Ghrhr acts causally upstream of or within somatotropin secreting cell development (occurs in adenohypophysis pars anterior; results in development of somatotropin secreting cell) [mutant phenotype: PMID 6194978]
- Ghrhr acts causally upstream of or within adenylate cyclase-activating G protein-coupled receptor signaling pathway [mutant phenotype: PMID 10537133]
- Ghrhr has protein binding; input Ghrh [physical interaction: PMID 10537133]
Other statements:
- Ghrhr (located in membrane) [sequence orthology: GO_REF:0000008]
- Ghrhr (located in plasma membrane) [direct assay: PMID 10537133]